Relations of Homo sapiens LARP7 in Comparative Toxicogenomics Database, through Pathway Commons
This database curates links between chemicals and genes. Its gene-to-gene pairs are inferred by rule, often only because both genes are linked to the same chemical, so the cited papers may not show a direct effect.

LARP7 has its expression controlled by INS [PMID 28628672]; NOG [PMID 27188386].
LARP7 has its state changed by OGA.
LARP7 is affected by 3',5'-cyclic UMP; 3-isobutyl-1-methyl-7H-xanthine [PMID 28628672]; 5-aza-2'-deoxycytidine [PMID 19194470]; FR900359 [PMID 37730182]; Lactic Acid [PMID 30851411]; all-trans-retinoic acid [PMID 21934132]; aristolochic acid A [PMID 33212167]; bisphenol A [PMID 28628672]; cadmium dichloride [PMID 26472689]; caffeine [PMID 35688186]; carbamazepine [PMID 25979313]; clozapine [PMID 34122009]; dexamethasone [PMID 28628672]; dicrotophos [PMID 28302478]; dorsomorphin [PMID 27188386]; doxorubicin [PMID 29803840]; entinostat [PMID 26272509, 27188386]; enzyme inhibitor [PMID 23301498]; ethanol [PMID 28986285]; indometacin [PMID 28628672]; ivermectin [PMID 32959892]; kojic acid [PMID 16595896]; paracetamol [PMID 21420995, 33387578]; perfluorooctane-1-sulfonic acid [PMID 27153767]; potassium chromate [PMID 22714537].
LARP7 is affected by ribonucleotide; sunitinib [PMID 31533062]; tanespimycin [PMID 31370342]; thimerosal [PMID 27188386]; trichostatin A [PMID 24935251, 28542535]; valproic acid [PMID 23179753, 24935251, 25979313, 28001369, 29154799]; vorinostat [PMID 27188386]; zebularine [PMID 19194470].